3alpha,7alpha-dihydroxy-5beta-cholanoyl-CoA:glycine N-choloyltransferase
KEGG reaction R08744
Also called: chenodeoxycholoyl-CoA:glycine N-chenodeoxycholoyltransferase

Equation
Chenodeoxycholoyl-CoA + Glycine <=> Glycochenodeoxycholate + CoA

Compounds
- CoA (C00010, C21H36N7O16P3S)
- Glycine (C00037, C2H5NO2)
- Chenodeoxycholoyl-CoA (C05337, C45H74N7O19P3S)
- Glycochenodeoxycholate (C05466, C26H43NO5)

Substrate-product pairs
- CoA / Chenodeoxycholoyl-CoA (RC00004)
- Glycine / Glycochenodeoxycholate (RC00096)

Pathways
- Primary bile acid biosynthesis (map00120)

Enzymes
- bile acid-CoA:amino acid N-acyltransferase (EC 2.3.1.65)

Orthologs
- bile acid-CoA:amino acid N-acyltransferase (BAAT, K00659): human BAAT

Cross-references
- RHEA: 49791
